References for The Phage Portal Protein 3 (PPP3) Family (TC 1.W.3)

Rishovd, S., O.J. Marvik, E. Jacobsen, and B.H. Lindqvist. (1994). Bacteriophage P2 and P4 morphogenesis: identification and characterization of the portal protein. Virology 200: 744-751.